DTTP biosynthesis in Treponema denticola (strain ATCC 35405 / DSM 14222 / CIP 103919 / JCM 8153 / KCTC 15104)

Class: Pyrimidine metabolism

Member: Flavin-dependent thymidylate synthase, gene thyX (TDE_0311), UniProt Q73QY2, EC 2.1.1.148
  dUMP + (6R)-5,10-methylene-5,6,7,8-tetrahydrofolate + NADPH + H(+) = dTMP + (6S)-5,6,7,8-tetrahydrofolate + NADP(+) [RHEA:29043]
  Cofactors: FAD
  Evidence for the pathway: by sequence model
